Data on one enzyme class from the literature (BRENDA) (part 2 of 2)

Pokidysheva, E.; Boudko, S.; Vranka, J.; Zientek, K.; Maddox, K.; Moser, M.; Faessler, R.; Ware, J.; Baechinger, H. Biological role of prolyl 3-hydroxylation in type IV collagen (2014), Proc. Natl. Acad. Sci. USA, 111, 161-166 .
Organisms: Mus musculus
Natural substrates and products: [procollagen]-L-proline + 2-oxoglutarate + O2 -> [procollagen]-trans-3-hydroxy-L-proline + succinate + CO2 (type IV collagen)
Function: malfunction (P3H2-null mice are embryonic-lethal by embryonic day 8.5. The mechanism of the unexpectedly early lethality involves the interaction of non-3-hydroxylated embryonic type IV collagen with the maternal platelet-specific glycoprotein VI (GPVI). This interaction results in maternal platelet aggregation, thrombosis of the maternal blood, and death of the embryo. The phenotype is completely rescued by producing double knockouts of P3H2 and GPVI. Double nulls are viable and fertile. Epigenetic silencing of P3H2 in breast cancers implies that the interaction between GPVI and nonย3-hydroxylated type IV collagen might also play a role in the progression of malignant tumors and metastasis); physiological function (role of prolyl 3-hydroxylation in type IV collagen. Subendothelial collagens bear platelet-specific glycoprotein VI, GPVI, binding sites that initiate platelet aggregation upon blood exposure during injuries. In type IV collagen, these sites are normally 3-hydroxylated. Prolyl 3-hydroxylation of type IV collagen has an important function preventing maternal platelet aggregation in response to the early developing embryo. 3-Hydroxylation of type IV collagen is indispensable for embryonic development in mice)
Source tissue: embryo
Variants: construction of P3H2-null mice, the mutants are embryonic-lethal by embryonic day 8.5. The mechanism of the unexpectedly early lethality involves the interaction of non-3-hydroxylated embryonic type IV collagen with the maternal platelet-specific glycoprotein VI (GPVI). This interaction results in maternal platelet aggregation, thrombosis of the maternal blood, and death of the embryo. The phenotype is completely rescued by producing double KOs of P3H2 and GPVI. Double nulls are viable and fertile. Epigenetic silencing of P3H2 in breast cancers implies that the interaction between GPVI and nonย3-hydroxylated type IV collagen might also play a role in the progression of malignant tumors and metastasis

Pignata, P.; Apicella, I.; Cicatiello, V.; Puglisi, C.; Magliacane Trotta, S.; Sanges, R.; Tarallo, V.; De Falco, S. Prolyl 3-hydroxylase 2 is a molecular player of angiogenesis (2021), Int. J. Mol. Sci., 22, 3896 .
Organisms: Homo sapiens, Mus musculus
Natural substrates and products: [procollagen]-L-proline + 2-oxoglutarate + O2 -> [procollagen]-trans-3-hydroxy-L-proline + succinate + CO2 [Homo sapiens, Mus musculus]
Function: drug target (the enzyme could be considered as a potential target for anti-angiogenesis therapy) [Homo sapiens, Mus musculus]; physiological function (P3H2 is involved in formation of new vessels. The enzyme catalyzes the post-translational formation of 3-hydroxyproline on collagens, mainly on type IV. Through its activity on type IV collagen, the enzyme is essential for angiogenesis properties of endothelial cells in vitro by performing experiments of gain- and loss-of-function. Overexpression of P3H2 induces a more condensed status of Collagen IV, accompanied by an alignment of the cells along the Collagen IV bundles, so towards an evident pro-angiogenic status) [Homo sapiens, Mus musculus]
Source tissue: umbilical vein endothelial cell [Homo sapiens, Mus musculus]

Enzyme: EC 1.14.11.7: procollagen-proline 3-dioxygenase.
Pokidysheva 2014, Protein: P3h2 (Q8CG71)
Pokidysheva 2014, Names used: Leprel1; P3H2; prolyl 3-hydroxylase-2
Pignata 2021, Protein: P3H2 (Q8IVL5) [Homo sapiens]; P3h2 (Q8CG71) [Mus musculus]
Pignata 2021, Names used: P3H2 [Homo sapiens, Mus musculus]; prolyl 3-hydroxylase 2 [Homo sapiens, Mus musculus]